L 158809
organism not stated, Comparative Toxicogenomics Database, MeSH C070967

Interactions in context:
- L 158809 binds to and results in decreased activity of AGTR1 protein (PMID 10886570)

Effects on cell and tissue processes:
- L 158809 inhibits the reaction [AGT protein results in increased apoptotic process], in Lung, Epithelial Cells, Cells, Cultured (PMID 11880296)
